Organism: Streptococcus pneumoniae (strain ATCC BAA-255 / R6)

Sub-pathway: CTP from cytidine
Step 1 of 3: Uridine kinase, gene udk (spr1090), UniProt P67414, EC 2.7.1.48
  uridine + ATP = UMP + ADP + H(+) [RHEA:16825]
  cytidine + ATP = CMP + ADP + H(+) [RHEA:24674]
  Location: Cytoplasm
  Evidence for the pathway: by sequence model

Pathway: CTP biosynthesis via salvage pathway (pyrimidine metabolism) in Streptococcus pneumoniae (strain ATCC BAA-255 / R6).
